A compound

Properties
- Formula: C14H10O6
- Exact mass: 274.0477
- Mol weight: 274.22

Classification
- Lipids > PK  Polyketides > PK13 Aromatic polyketides > PK1306 Dibenzofurans, griseofulvins, dibenzopyrans and xanthones
- Phytochemical compounds > Polyketides > Pyrones > Xanthenes

The compound described above: Swertianin
KEGG compound C10092
Also called: 1,2,8-Trihydroxy-6-methoxyxanthone

Cross-references
- CAS: 20882-75-1
- PubChem: 12278
- ChEBI: 9371
- KNApSAcK: C00002974
- J-GLOBAL: J16.797E
